One subsystem of iBWG_1329, a genome-scale metabolic model of Escherichia coli BW2952: 50 reactions and 90 genes.

1. ATP synthase (four protons for one ATP) (periplasm), EC 3.6.3.14
   ADP [cytosol] + 4 H+ [periplasm] + Phosphate [cytosol] ⇌ ATP [cytosol] + H2O [cytosol] + 3 H+ [cytosol]
   Genes: ((BWG_RS18885 and BWG_RS18890 and BWG_RS18895) and (atpC and BWG_RS18865 and BWG_RS18870 and BWG_RS18875 and BWG_RS18880) and BWG_RS18900) or ((BWG_RS18885 and BWG_RS18890 and BWG_RS18895) and (atpC and BWG_RS18865 and BWG_RS18870 and BWG_RS18875 and BWG_RS18880))
   MetaNetX MNXR96136

2. Gamma-butyrobetainyl-CoA: carnitine CoA transferase, EC 2.8.3.21
   Gamma-butyrobetainyl-CoA + L-Carnitine ⇌ L-Carnitinyl-CoA + Gamma-butyrobetaine  (cytosol)
   Genes: BWG_RS00200
   Rhea 28420, 28418; KEGG R10644; MetaNetX MNXR96894

3. Crotonobetainyl-CoA: carnitine CoA transferase, EC 2.8.3.21
   L-Carnitine + Crotonobetainyl-CoA ⇌ L-Carnitinyl-CoA + Crotonobetaine  (cytosol)
   Genes: BWG_RS00200
   Rhea 28527, 28529; KEGG R10643; MetaNetX MNXR96899

4. Carnityl-CoA dehydratse, EC 4.2.1.149
   L-Carnitinyl-CoA ⇌ Crotonobetainyl-CoA + H2O  (cytosol)
   Genes: BWG_RS00190
   Rhea 28339, 28341; KEGG R10675; MetaNetX MNXR96900

5. Carnitine-CoA racemase, EC 5.1.1
   L-Carnitinyl-CoA ⇌ D-carnitinyl-CoA  (cytosol)
   Genes: BWG_RS00190
   Rhea 30541, 30542; MetaNetX MNXR96896

6. Crotonobetaine-CoA Ligase
   ATP + CoA + Crotonobetaine → ADP + Crotonobetainyl-CoA + Phosphate  (cytosol)
   Genes: BWG_RS00195
   Rhea 30081, 30079; MetaNetX MNXR96937

7. D-Carnitine-CoA Ligase
   ATP + CoA + D-Carnitine → ADP + D-carnitinyl-CoA + Phosphate  (cytosol)
   Genes: BWG_RS00195
   Rhea 30544, 30543; MetaNetX MNXR96901

8. Carnitine-CoA Ligase
   ATP + CoA + L-Carnitine → ADP + L-Carnitinyl-CoA + Phosphate  (cytosol)
   Genes: BWG_RS00195
   MetaNetX MNXR96895

9. Cytochrome oxidase bo3 (ubiquinol-8: 4 protons) (periplasm)
   4 H+ [cytosol] + 0.5 O2 [cytosol] + Ubiquinol-8 [cytosol] → H2O [cytosol] + 4 H+ [periplasm] + Ubiquinone-8 [cytosol]
   Genes: BWG_RS01750 and BWG_RS01755 and BWG_RS01760 and BWG_RS01765
   MetaNetX MNXR97036

10. Cytochrome oxidase bd (ubiquinol-8: 2 protons) (periplasm)
   2 H+ [cytosol] + 0.5 O2 [cytosol] + Ubiquinol-8 [cytosol] → H2O [cytosol] + 2 H+ [periplasm] + Ubiquinone-8 [cytosol]
   Genes: (BWG_RS04610 and BWG_RS04615) or (BWG_RS03330 and BWG_RS03335)
   MetaNetX MNXR97031

11. Formate dehydrogenase (quinone-8) (periplasm)
   Formate [periplasm] + 2 H+ [cytosol] + Ubiquinone-8 [cytosol] → CO2 [periplasm] + H+ [periplasm] + Ubiquinol-8 [cytosol]
   Genes: (BWG_RS19680 and BWG_RS19685 and BWG_1295) or (BWG_1295 and BWG_RS07195 and BWG_RS07200)
   Rhea 29077, 29075; MetaNetX MNXR99478

12. Glycerol-3-phosphate dehydrogenase (ubiquinone-8)
   Glycerol 3-phosphate + Ubiquinone-8 → Dihydroxyacetone phosphate + Ubiquinol-8  (cytosol)
   Genes: (BWG_RS11140 and BWG_RS11145 and BWG_RS11150) or BWG_RS17210
   Rhea 28753, 28752; MetaNetX MNXR99880

13. Glucose dehydrogenase (ubiquinone-8 as acceptor) (periplasm)
   D-Glucose [periplasm] + H2O [periplasm] + Ubiquinone-8 [cytosol] → D-Gluconate [periplasm] + H+ [periplasm] + Ubiquinol-8 [cytosol]
   Genes: BWG_RS00630 or BWG_RS03880
   MetaNetX MNXR100177

14. Hydrogenase (ubiquinone-8: 2 protons) (periplasm)
   Hydrogen [cytosol] + 2 H+ [cytosol] + Ubiquinone-8 [cytosol] → 2 H+ [periplasm] + Ubiquinol-8 [cytosol]
   Genes: (BWG_RS04580 and BWG_RS04585 and BWG_RS04590) or (BWG_RS15005 and BWG_RS15010 and BWG_RS15015 and BWG_RS15020) or (BWG_RS13590 and BWG_RS13595 and BWG_RS12415 and hycD and BWG_RS13610 and BWG_RS13615)
   Rhea 29062, 29061; MetaNetX MNXR100753

15. L-Lactate dehydrogenase (ubiquinone), EC 1.1.2.3
   L-Lactate + Ubiquinone-8 → Pyruvate + Ubiquinol-8  (cytosol)
   Genes: lldD
   MetaNetX MNXR101273

16. Pyruvate oxidase
   H2O + Pyruvate + Ubiquinone-8 → Acetate + CO2 + Ubiquinol-8  (cytosol)
   Genes: BWG_RS04055
   Rhea 29168, 29170; MetaNetX MNXR103067

17. D-lactate dehydrogenase
   D-Lactate + Ubiquinone-8 → Pyruvate + Ubiquinol-8  (cytosol)
   Genes: BWG_RS10595
   Rhea 29081, 29080; MetaNetX MNXR101039

18. Nitrate reductase (Ubiquinol-8) (periplasm)
   2 H+ [cytosol] + Nitrate [cytosol] + Ubiquinol-8 [cytosol] → H2O [cytosol] + 2 H+ [periplasm] + Nitrite [cytosol] + Ubiquinone-8 [cytosol]
   Genes: (BWG_RS07145 and BWG_RS07150 and BWG_RS05830 and BWG_RS05825) or (BWG_RS05825 and BWG_RS05830 and BWG_RS05835 and BWG_RS05840)
   Rhea 29149, 29148; MetaNetX MNXR101986

19. Nitrite Reductase (NADH), EC 1.7.1.4, 1.7.1.15
   5 H+ + 3 NADH + Nitrite → 2 H2O + 3 NAD+ + Ammonium  (cytosol)
   Genes: BWG_RS16900 and nirD
   Rhea 24629, 24628; KEGG R00787; MetaNetX MNXR102062

20. Polyphosphate kinase
   ATP + Diphosphate ⇌ ADP + Inorganic triphosphate  (cytosol)
   Genes: BWG_RS12485

21. Polyphosphate kinase
   ATP + Phosphate ⇌ ADP + Diphosphate  (cytosol)
   Genes: BWG_RS12485

22. Quinol monooxygenase (Ubiquinol-8)
   2 O2 + Ubiquinol-8 → 2 H+ + 2 Superoxide anion + Ubiquinone-8  (cytosol)
   Genes: BWG_RS15175
   Rhea 29176, 29178; MetaNetX MNXR103392

23. NADH dehydrogenase (ubiquinone-8 )
   H+ + NADH + Ubiquinone-8 → NAD+ + Ubiquinol-8  (cytosol)
   Genes: BWG_RS05310
   Rhea 29109, 29107; MetaNetX MNXR101872

24. NADH dehydrogenase (ubiquinone-8 & 3 protons) (periplasm), EC 1.6.5.3
   4 H+ [cytosol] + NADH [cytosol] + Ubiquinone-8 [cytosol] → 3 H+ [periplasm] + NAD+ [cytosol] + Ubiquinol-8 [cytosol]
   Genes: BWG_RS11325 and BWG_RS11330 and BWG_RS11335 and BWG_RS11340 and BWG_RS11345 and BWG_RS11350 and BWG_RS11355 and BWG_RS11360 and BWG_RS11365 and BWG_RS11370 and BWG_RS11375 and BWG_RS11380 and BWG_RS11385
   MetaNetX MNXR101864

25. NADPH Quinone Reductase (Ubiquinone-8)
   H+ + NADPH + Ubiquinone-8 → NADP+ + Ubiquinol-8  (cytosol)
   Genes: BWG_RS15170
   Rhea 29114, 29112; MetaNetX MNXR101891

26. NAD(P) transhydrogenase (periplasm), EC 1.6.1.1
   2 H+ [periplasm] + NADH [cytosol] + NADP+ [cytosol] → 2 H+ [cytosol] + NAD+ [cytosol] + NADPH [cytosol]
   Genes: BWG_RS07845 and BWG_RS07850
   MetaNetX MNXR104805

27. NAD transhydrogenase, EC 1.6.1.3, 1.6.1.2, 1.6.1.1
   NAD+ + NADPH → NADH + NADP+  (cytosol)
   Genes: BWG_RS20050 or (BWG_RS07845 and BWG_RS07850)
   Rhea 11692, 11695; KEGG R00112; MetaNetX MNXR101898

28. Succinate dehydrogenase (irreversible)
   Ubiquinone-8 + Succinate → Fumarate + Ubiquinol-8  (cytosol)
   Genes: BWG_RS03265 and BWG_RS03270 and BWG_RS03275 and BWG_RS03280
   Rhea 29190, 29189; MetaNetX MNXR99641

29. Thioredoxin reductase (NADPH), EC 1.8.1.9, 1.6.4.5
   H+ + NADPH + Oxidized thioredoxin → NADP+ + Reduced thioredoxin  (cytosol)
   Genes: (BWG_RS19110 and BWG_RS04145) or (BWG_RS04145 and BWG_RS12925)
   KEGG R02016; MetaNetX MNXR104766

30. Cytochrome oxidase bd (menaquinol-8: 2 protons) (periplasm)
   2 H+ [cytosol] + Menaquinol 8 [cytosol] + 0.5 O2 [cytosol] → H2O [cytosol] + 2 H+ [periplasm] + Menaquinone 8 [cytosol]
   Genes: BWG_RS04610 and BWG_RS04615
   MetaNetX MNXR97032

31. Formate Dehydrogenase (menaquinone-8) (periplasm)
   Formate [periplasm] + 2 H+ [cytosol] + Menaquinone 8 [cytosol] → CO2 [periplasm] + H+ [periplasm] + Menaquinol 8 [cytosol]
   Genes: (BWG_1295 and BWG_RS07195 and BWG_RS07200) or (BWG_RS19680 and BWG_RS19685 and BWG_1295)
   MetaNetX MNXR99480

32. Dimethyl sulfoxide reductase (Menaquinol 8) (periplasm)
   Dimethyl sulfoxide [periplasm] + Menaquinol 8 [cytosol] → Dimethyl sulfide [periplasm] + H2O [periplasm] + Menaquinone 8 [cytosol]
   Genes: BWG_RS09275 and BWG_RS09280
   MetaNetX MNXR97530

33. Glycerol-3-phosphate dehydrogenase (menaquinone-8)
   Glycerol 3-phosphate + Menaquinone 8 → Dihydroxyacetone phosphate + Menaquinol 8  (cytosol)
   Genes: BWG_RS11140 and BWG_RS11145 and BWG_RS11150
   Rhea 29223, 29226; MetaNetX MNXR99881

34. Dimethyl sulfoxide reductase (Menaquinol 8)
   Dimethyl sulfoxide + Menaquinol 8 → Dimethyl sulfide + H2O + Menaquinone 8  (cytosol)
   Genes: BWG_RS07765 and BWG_RS07770 and BWG_RS07775 and BWG_RS07780
   Rhea 29206, 29203; MetaNetX MNXR97529

35. Hydrogenase (menaquinone8: 2 protons) (periplasm)
   Hydrogen [cytosol] + 2 H+ [cytosol] + Menaquinone 8 [cytosol] → 2 H+ [periplasm] + Menaquinol 8 [cytosol]
   Genes: (BWG_RS04580 and BWG_RS04585 and BWG_RS04590) or (BWG_RS15005 and BWG_RS15010 and BWG_RS15015 and BWG_RS15020)
   Rhea 29052, 29051; MetaNetX MNXR100754

36. Nitrate reductase (Menaquinol-8) (periplasm)
   2 H+ [cytosol] + Menaquinol 8 [cytosol] + Nitrate [cytosol] → H2O [cytosol] + 2 H+ [periplasm] + Menaquinone 8 [cytosol] + Nitrite [cytosol]
   Genes: (BWG_RS07145 and BWG_RS07150 and BWG_RS05830 and BWG_RS05825) or (BWG_RS05825 and BWG_RS05830 and BWG_RS05835 and BWG_RS05840)
   Rhea 29141, 29142; MetaNetX MNXR101988

37. L-Lactate dehydrogenase (menaquinone), EC 1.1.2.3
   L-Lactate + Menaquinone 8 → Menaquinol 8 + Pyruvate  (cytosol)
   Genes: lldD
   MetaNetX MNXR101275

38. Quinol monooxygenase (menaquinol 8)
   Menaquinol 8 + 2 O2 → 2 H+ + Menaquinone 8 + 2 Superoxide anion  (cytosol)
   Genes: BWG_RS15175
   Rhea 29186, 29184; MetaNetX MNXR103393

39. NADH dehydrogenase (menaquinone-8 & 0 protons)
   H+ + Menaquinone 8 + NADH → Menaquinol 8 + NAD+  (cytosol)
   Genes: BWG_RS05310
   Rhea 29243, 29246; MetaNetX MNXR101863

40. Trimethylamine N-oxide reductase (menaquinol 8) (periplasm)
   H+ [periplasm] + Menaquinol 8 [cytosol] + Trimethylamine N-oxide [periplasm] → H2O [periplasm] + Menaquinone 8 [cytosol] + Trimethylamine [periplasm]
   Genes: (BWG_RS04715 and BWG_RS04720) or (BWG_RS09275 and BWG_RS09280)
   MetaNetX MNXR104879

41. NADH dehydrogenase (menaquinone-8 & 3 protons) (periplasm), EC 1.6.5.3
   4 H+ [cytosol] + Menaquinone 8 [cytosol] + NADH [cytosol] → 3 H+ [periplasm] + Menaquinol 8 [cytosol] + NAD+ [cytosol]
   Genes: BWG_RS11325 and BWG_RS11330 and BWG_RS11335 and BWG_RS11340 and BWG_RS11345 and BWG_RS11350 and BWG_RS11355 and BWG_RS11360 and BWG_RS11365 and BWG_RS11370 and BWG_RS11375 and BWG_RS11380 and BWG_RS11385
   MetaNetX MNXR101865

42. Trimethylamine N-oxide reductase (menaquinol 8)
   H+ + Menaquinol 8 + Trimethylamine N-oxide → H2O + Menaquinone 8 + Trimethylamine  (cytosol)
   Genes: BWG_RS07765 and BWG_RS07770 and BWG_RS07775 and BWG_RS07780
   Rhea 29281, 29282; MetaNetX MNXR104878

43. NADPH Quinone Reductase (Menaquinone-8)
   H+ + Menaquinone 8 + NADPH → Menaquinol 8 + NADP+  (cytosol)
   Genes: BWG_RS15170
   Rhea 29116, 29115; MetaNetX MNXR101892

44. Dimethyl sulfoxide reductase (Demethylmenaquinol 8) (periplasm)
   2-Demethylmenaquinol 8 [cytosol] + Dimethyl sulfoxide [periplasm] → 2-Demethylmenaquinone 8 [cytosol] + Dimethyl sulfide [periplasm] + H2O [periplasm]
   Genes: BWG_RS09275 and BWG_RS09280
   MetaNetX MNXR97532

45. Glycerol-3-phosphate dehydrogenase (demethylmenaquinone-8), EC 1.1.99.5
   2-Demethylmenaquinone 8 + Glycerol 3-phosphate → 2-Demethylmenaquinol 8 + Dihydroxyacetone phosphate  (cytosol)
   Genes: BWG_RS11140 and BWG_RS11145 and BWG_RS11150
   MetaNetX MNXR99882

46. Trimethylamine N-oxide reductase (demethylmenaquinol 8) (periplasm)
   2-Demethylmenaquinol 8 [cytosol] + H+ [periplasm] + Trimethylamine N-oxide [periplasm] → 2-Demethylmenaquinone 8 [cytosol] + H2O [periplasm] + Trimethylamine [periplasm]
   Genes: (BWG_RS04715 and BWG_RS04720) or (BWG_RS09275 and BWG_RS09280)
   MetaNetX MNXR104881

47. Hydrogenase (Demethylmenaquinone-8: 2 protons) (periplasm), EC 1.18.99.1
   2-Demethylmenaquinone 8 [cytosol] + Hydrogen [cytosol] + 2 H+ [cytosol] → 2-Demethylmenaquinol 8 [cytosol] + 2 H+ [periplasm]
   Genes: (BWG_RS04580 and BWG_RS04585 and BWG_RS04590) or (BWG_RS15005 and BWG_RS15010 and BWG_RS15015 and BWG_RS15020)
   MetaNetX MNXR100755

48. NADH dehydrogenase (demethylmenaquinone-8 & 0 protons)
   2-Demethylmenaquinone 8 + H+ + NADH → 2-Demethylmenaquinol 8 + NAD+  (cytosol)
   Genes: BWG_RS05310
   Rhea 30509, 30510; MetaNetX MNXR101876

49. NADPH Quinone Reductase (2-Demethylmenaquinone-8)
   2-Demethylmenaquinone 8 + H+ + NADPH → 2-Demethylmenaquinol 8 + NADP+  (cytosol)
   Genes: BWG_RS15170
   Rhea 30511, 30513; MetaNetX MNXR101893

50. NADH dehydrogenase (demethylmenaquinone-8 & 3 protons) (periplasm), EC 1.6.5.3
   2-Demethylmenaquinone 8 [cytosol] + 4 H+ [cytosol] + NADH [cytosol] → 2-Demethylmenaquinol 8 [cytosol] + 3 H+ [periplasm] + NAD+ [cytosol]
   Genes: BWG_RS11325 and BWG_RS11330 and BWG_RS11335 and BWG_RS11340 and BWG_RS11345 and BWG_RS11350 and BWG_RS11355 and BWG_RS11360 and BWG_RS11365 and BWG_RS11370 and BWG_RS11375 and BWG_RS11380 and BWG_RS11385
   MetaNetX MNXR101866

Subsystem: Oxidative Phosphorylation